BMX: innate immunity interactions
Curated in InnateDB. Organism: Homo sapiens.

- APP physically associates with BMX (physical association). protein array, PMID 21832049